6-Gly-Glc-Protopanaxatriol-ginsenosides (cpd36612) in ModelSEED biochemistry

formula C36H60O9R2, charge 0; SMILES *O[C@H]1[C@H](O[C@H]2C[C@]3(C)[C@H](C[C@@H](O)[C@@H]4[C@@H](C(C)(CCC=C(C)C)O*)CC[C@]43C)[C@@]3(C)CC[C@H](O)C(C)(C)[C@H]23)O[C@H](CO)[C@@H](O)[C@@H]1O

Synonyms: a protopanaxatriol-type ginsenoside with two glycosyl residues at position 6

MetaCyc 6-Gly-Glc-Protopanaxatriol-ginsenosides

Consumed in:
- H2O + 6-Gly-Glc-Protopanaxatriol-ginsenosides <=> Monosaccharides + 6-Glc-Protopanaxatriol-ginsenosides (rxn41084)
- 2 H2O + 6-Gly-Glc-Protopanaxatriol-ginsenosides <=> D-Glucose + Monosaccharides + Protopanaxatriol-type-6OH-ginsenosides (rxn44033)